A schematic presentation of the anthocyanin biosynthetic pathway, with emphasis on the flavonols, proanthocyanidins, and anthocyanidins found in bilberry
Expression of Genes Involved in Anthocyanin Biosynthesis in Relation to Anthocyanin, Proanthocyanidin, and Flavonol Levels during Bilberry Fruit Development. Laura Jaakola, et al. Plant Physiol. 2002 Oct;130(2):729-739. PMC166602, F1

A schematic presentation of the anthocyanin biosynthetic pathway, with emphasis on the flavonols, proanthocyanidins, and anthocyanidins found in bilberry. Enzyme abbreviations: C4H, Cinnamate 4-hydroxylase4; 4CL, 4-coumaroyl:CoA ligase; CHI, chalcone isomerase; F3′H, flavonoid 3′ hydroxylase; F3′5′H, flavonoid 3′5′ hydroxylase; LCR, leucoanthocyanidin reductase; UFGT, UDP Glc-flavonoid 3-O -glucosyl transferase; MT, methyltransferase.
